DUT1 (SGD:S000000456)
GO-CAM causal activity model. Organism: Saccharomyces cerevisiae S288C.

Annotated activities:
- DUT1 has dITP diphosphatase activity [direct assay: PMID 21548881]
- DUT1 has dUTP diphosphatase activity [mutant phenotype: PMID 21548881]
- DUT1 acts in dITP catabolic process [direct assay: PMID 21548881]
- DUT1 acts in pyrimidine deoxyribonucleoside triphosphate catabolic process [mutant phenotype: PMID 8223452]
- DUT1 acts in dUTP catabolic process [mutant phenotype: PMID 21548881]
Other statements:
- DUT1 (located in cytoplasm) [high throughput direct assay: PMID 14562095]
- DUT1 (located in nucleus) [high throughput direct assay: PMID 14562095]